Isopentenyl diphosphate biosynthesis via DXP pathway in Bradyrhizobium sp. (strain ORS 278)

Class: Isoprenoid biosynthesis

Sub-pathway: isopentenyl diphosphate from 1-deoxy-D-xylulose 5-phosphate
Step 1 of 6: 1-deoxy-D-xylulose 5-phosphate reductoisomerase, gene dxr (BRADO4134), UniProt A4YVG0, EC 1.1.1.267
  1-deoxy-D-xylulose 5-phosphate + NADPH + H(+) => 2-C-methyl-D-erythritol 4-phosphate + NADP(+) [RHEA:13717]
  Cofactors: Mg(2+), Mn(2+)
  Function: Catalyzes the NADPH-dependent rearrangement and reduction of 1-deoxy-D-xylulose-5-phosphate (DXP) to 2-C-methyl-D-erythritol 4-phosphate (MEP).
  Evidence for the pathway: by sequence model
Step 2 of 6: Bifunctional enzyme IspD/IspF, gene ispDF (BRADO3869), UniProt A4YUQ7, EC 2.7.7.60, 4.6.1.12
  2-C-methyl-D-erythritol 4-phosphate + CTP + H(+) = 4-CDP-2-C-methyl-D-erythritol + diphosphate [RHEA:13429]
  4-CDP-2-C-methyl-D-erythritol 2-phosphate = 2-C-methyl-D-erythritol 2,4-cyclic diphosphate + CMP [RHEA:23864]
  Cofactors: a divalent metal cation
  Evidence for the pathway: by sequence model
Step 3 of 6: 4-diphosphocytidyl-2-C-methyl-D-erythritol kinase, gene ispE (BRADO2022), UniProt A4YPQ3, EC 2.7.1.148
  4-CDP-2-C-methyl-D-erythritol + ATP = 4-CDP-2-C-methyl-D-erythritol 2-phosphate + ADP + H(+) [RHEA:18437]
  Function: Catalyzes the phosphorylation of the position 2 hydroxy group of 4-diphosphocytidyl-2C-methyl-D-erythritol.
  Evidence for the pathway: by sequence model
Step 4 of 6: Bifunctional enzyme IspD/IspF, gene ispDF (BRADO3869), UniProt A4YUQ7, EC 2.7.7.60, 4.6.1.12
  2-C-methyl-D-erythritol 4-phosphate + CTP + H(+) = 4-CDP-2-C-methyl-D-erythritol + diphosphate [RHEA:13429]
  4-CDP-2-C-methyl-D-erythritol 2-phosphate = 2-C-methyl-D-erythritol 2,4-cyclic diphosphate + CMP [RHEA:23864]
  Cofactors: a divalent metal cation
  Function: Bifunctional enzyme that catalyzes the formation of 4-diphosphocytidyl-2-C-methyl-D-erythritol from CTP and 2-C-methyl-D-erythritol 4-phosphate (MEP) (IspD), and catalyzes the conversion of 4-diphosphocytidyl-2-C-methyl-D-erythritol 2-phosphate (CDP-ME2P) to 2-C-methyl-D-erythritol 2,4-cyclodiphosphate (ME-CPP) with a corresponding release of cytidine 5-monophosphate (CMP) (IspF).
  Evidence for the pathway: by sequence model
Step 5 of 6: 4-hydroxy-3-methylbut-2-en-1-yl diphosphate synthase (flavodoxin), gene ispG (BRADO0546), UniProt A4YKQ8, EC 1.17.7.3
  (2E)-4-hydroxy-3-methylbut-2-enyl diphosphate + oxidized [flavodoxin] + H2O + 2 H(+) = 2-C-methyl-D-erythritol 2,4-cyclic diphosphate + reduced [flavodoxin] [RHEA:43604]
  Cofactors: [4Fe-4S] cluster
  Function: Converts 2C-methyl-D-erythritol 2,4-cyclodiphosphate (ME-2,4cPP) into 1-hydroxy-2-methyl-2-(E)-butenyl 4-diphosphate.
  Evidence for the pathway: by sequence model
